Regulog: L19_leader - Bacillales
Species: Bacillales
Database: RegPrecise 3
Biological process: Ribosome biogenesis
Regulator family: RF00556
Regulator type: RNA regulatory element
Genomes: Bacillus clausii KSM-K16 (1 genes); Oceanobacillus iheyensis HTE831 (1 genes); Bacillus subtilis subsp. subtilis str. 168 (1 genes); Bacillus cereus ATCC 14579 (1 genes); Geobacillus kaustophilus HTA426 (1 genes); Bacillus halodurans C-125 (1 genes); Bacillus licheniformis DSM 13 (1 genes); Bacillus pumilus SAFR-032 (1 genes); Bacillus amyloliquefaciens FZB42 (1 genes); Anoxybacillus flavithermus WK1 (1 genes)

Regulated gene orthologs, most conserved first:
- rplS (LSU ribosomal protein L19p): 10 of 10 genomes (ABC2287, OB1537, BSU16040, BC3838, GK1202, BH2478, BLi01824, BPUM_1502, RBAM_015870, Aflv_1759)
